Candidate Homo sapiens genes, from OCR of the figure and alias matching: VEGFA, VEGFB, VEGFC, RHOA, VEGFD, PGF

Caption: Regulation of RhoA. RhoA functions as a molecular switch, cycling between an active GTP-bound conformation and an inactive GDP-bound conformation. Intrinsic phosphatase activity hydrolyzes GTP to GDP, deactivating RhoA function, and this process is accelerated by interaction with GAPs. Conversely, interaction with GEFs facilitates the exchange of GDP to GTP, which restores the activation of RhoA. RhoA is also regulated by GDIs, which can inhibit the exchange of GDP to GTP. Pro-angiogenic factors may activate RhoA by GEFs. GTP, guanosine triphosphate; GDP, guanosine diphosphate; GAPs, GTPase-activating proteins; GEFs, guanine-nucleotide exchange factors; GDIs, guanine nucleotide dissociation inhibitors; VEGF, vascular endothelial growth factor.
Paper: The role of the RhoA/Rho kinase pathway in angiogenesis and its potential value in prostate cancer (Review). WEIHUA CHEN, et al. Oncol Lett. 2014 Nov;8(5):1907-1911. PMC4186560, F1
Pathway figure: Regulation of RhoA
